Pathway figure: Pheromone-biosynthetic pathways
Paper: Comparative transcriptomics of mountain pine beetle pheromone-biosynthetic tissues and functional analysis of CYP6DE3. J. A. Nadeau, et al. BMC Genomics. 2017;18:311. PMC5397757, F1

Caption: Pheromone-biosynthetic pathways. MPB pheromone biosynthetic pathways. a (–)-trans-Verbenol is produced by a single P450-mediated hydroxylation of (–)-α-pinene. b Frontalin biosynthesis occurs through the mevalonate pathway to geranylgeranyl diphosphate followed by multiple steps likely catalyzed by P450s, a dioxygenase, and a cyclase. c exo-Brevicomin production from long chain fatty acid precursors in the fat body of unfed males involves steps catalyzed by P450s, a short chain dehydrogenase, and a cyclase. Previously identified/characterized enzymes are in blue font. Chemical structures were generated using PubChem Sketcher V2.4, https://pubchem.ncbi.nlm.nih.gov/edit2/index.html
